Relations of Homo sapiens ATP10A in Comparative Toxicogenomics Database, through Pathway Commons

ATP10A is affected by 17beta-estradiol [PMID 20660070]; 17beta-hydroxy-5alpha-androstan-3-one [PMID 29581250]; 2,3,7,8-tetrachlorodibenzodioxine [PMID 27913140]; 4,4'-sulfonyldiphenol [PMID 31601247]; N(alpha)-methyl-L-tryptophan [PMID 31054353]; S-(1,2-dichlorovinyl)-L-cysteine [PMID 35811015]; aflatoxin B1 [PMID 30157460]; benzo[a]pyrene [PMID 27901495]; benzo[e]pyrene [PMID 30157460]; bisphenol A [PMID 31601247]; calcitriol [PMID 26485663]; cisplatin [PMID 22023808, 27392435]; deoxynivalenol [PMID 31863870]; fonofos [PMID 22847954]; fulvestrant [PMID 31601247]; lipopolysaccharide [PMID 35811015]; methapyrilene [PMID 30157460]; parathion [PMID 22847954]; polychlorobiphenyl [PMID 21334430]; progesterone [PMID 20660070]; terbufos [PMID 22847954]; testosterone [PMID 33359661]; valproic acid [PMID 25979313].